Heart contraction enabled by bicd2 Drer
Organism: Danio rerio
Type: Gene Ontology causal activity model
Gene products: bicd2b

Activities:
1. activity of bicd2b [PMID 36068540]
   is causally upstream of or within heart contraction [PMID 36068540]
Other statements:
- bicd2b
- heart contraction
- molecular_function